JDP2
Type: protein
Organism: Homo sapiens
Identifier: Q8WYK2
Protein name: Jun dimerization protein 2

Curated causal relations that act on it:
MAPK14 (Mitogen-activated protein kinase 14) acts, with unknown effect, on JDP2 by phosphorylation at Thr148 (VRTDSVKtPESEGNP).
  Evidence (PMID 12225289; in vitro): Wild-type JDP2 exhibited efficient phosphorylation by the p38 kinase, the mutant JDP2 T%)A did not incorporate labelled Figure 5 JDP2 C-terminal domain is necessary but not sufficient for p38 phosphorylation (A) p38 phosphorylated JDP2 at Thr-148. Bacterially purified His-JDP2 (Wt) or His-JDP2 T148A (Ala) were incubated with bacterially purified activated p38 F327S [21] in the presence of [γ- 32P]ATP for 30 min. Proteins were resolved by SDS/PAGE (12 % gel), dried and exposed to autoradiography. (B) The JDP2 C-terminal domain is necessary but not sufficient for phosphorylation by p38 kinase. Bacterially purified GST fusion proteins with full-length JDP2 (Wt) C-terminally truncated JDP2 (∆C) and JDP2 C-terminal fragment (Dock) were used in an in vitro kinase assay as described in (A). A representative experiment is presented. (C) In vitro kinase assay using GST-JDP2 (JDP2wt), JDP2 ∆C and JDP2-Dock as substrates with either activated p38 or HA-JNK2 kinases. Protein mixtures were resolved by SDS/PAGE, fixed, dried and analysed by PhosphorImaging. The results represent meansS.E.M. from three independent experiments. phosphate in the presence of activated p38 kinase. This indicates that both p38 and JNK kinases are able to integrate stress signals to JDP2 Thr-148